Bandrowski's base
Homo sapiens, Comparative Toxicogenomics Database, MeSH C051597

Bandrowski's base results in increased expression of mRNA:
- AKR1B1, AKR1B10, AKR1C1, AKR1C3, CAT, FECH, FTL, G6PD, GCLC, GCLM, GPX3, GSR, HMOX1, MAFF, MAFG, MAFK, ME1, MGST1, MT1X, NQO1, PGD, PTGR1, SOD1, SOD2, SOD3, SRXN1, TXN2, TXNRD1, TXNRD2, UGT1A6 (PMID 20566472)
- MIR155 (PMID 32939143)

Bandrowski's base affects the expression of mRNA:
- CCL17, CCL22, CCL4, CCR7, CD86, CXCL8, CXCR4, ICAM1, PPIA, TNFRSF1A (PMID 18202158)

Bandrowski's base results in increased expression of protein:
- CCR7, CD86 (PMID 19665512)
- CD80, PRKCB (PMID 31958493)
- ICAM1 (PMID 21742781)

Bandrowski's base results in decreased expression of mRNA:
- MIR21 (PMID 32939143)

Interactions in context:
- MIR146A affects the reaction [Bandrowski's base results in increased expression of CD86 protein] (PMID 37326882)
- PRKCB protein affects the reaction [Bandrowski's base results in increased expression of CD86 protein] (PMID 37326882)
